Rac 1 Cell Motility Signaling Pathway
Source: PathBank, through Pathway Commons. Organism: Homo sapiens.
Genes (21): ACTB, ARFIP2, CAP1, CCND1, CCND3, CDK5, CDKN1A, CFL1, LIMK1, MAP3K1, MYL2, MYLK, PAK1, PCNA, PLD1, PPP1R12B, RAC1, RALBP1, RPS6KB1, VAV3, WASF1
The pairs below are inferred automatically from reactions and complexes. Any citations are for those, not for the pair itself.

Relations between its molecules:
- Found in complexes with one another: CCND1, CCND3, CDK5, CDKN1A, PCNA [PMID 7903056, 8861913, 8930396, 9467962].
- Found in complexes with one another: ACTB, CAP1, CFL1 [PMID 11950878].
- Each of ACTB, CAP1 interacts with LIMK1.
- ARFIP2 interacts with RAC1 [PMID 8670882, 9312003, 11346801, 11478794, 21988832, 26264872 and 2 more].
- Each of CCND1, CCND3, CDKN1A interacts with PAK1, RAC1.
- CDK5 interacts with PAK1 [PMID 11604394]; RAC1 [PMID 31871319].
- CFL1 interacts with LIMK1 [PMID 9655398, 10436159, 12963706, 15220930, 16278681, 17500066 and 7 more].
- LIMK1 interacts with PAK1 [PMID 7618083, 9737968, 10559936].
- MAP3K1 interacts with RAC1 [PMID 9305638].
- MYL2 interacts with MYLK, PPP1R12B.
- PAK1 interacts with PCNA; RAC1 [PMID 7744004, 8107774, 9535855, 11030651, 11130076, 11134022 and 52 more].
- PCNA interacts with RAC1.
- PLD1 interacts with RAC1 [PMID 11950936].
- RAC1 interacts with RALBP1 [PMID 7673236, 32203420]; RPS6KB1 [PMID 11438723]; VAV3 [PMID 10523675]; WASF1 [PMID 9843499, 12181570, 19363480, 31871319].